mastl (ZFIN:ZDB-GENE-040801-128)
GO-CAM causal activity model. Organism: Danio rerio.

Annotated activities:
- mastl acts causally upstream of or within thrombocyte differentiation [mutant phenotype: PMID 19460416]